Organism: Escherichia coli K-12 MG1655
General function: protein import
Specific function: Involved in the TonB-independent uptake of group A colicins (colicins A, E1, E2, E3, and K).

Pathways
Microbial metabolism in diverse environments (ec01120)

Gene Ontology
Function: bacteriocin transport; integral component of membrane; plasma membrane; protein import; protein transporter activity

Protein: Protein TolQ (tolQ, b0737, UniProt P0ABU9)